SLC35B1
Organism: Homo sapiens
Identifier: P78383
Protein name: Solute carrier family 35 member B1

Regulation collected from pathway and interaction resources:
1. FOXP3 (Forkhead box protein P3) regulates transcription of SLC35B1 [HTRIdb; PMID 20554955]

Intercellular roles and location: intracellular, receptor, transmembrane